syk (ZFIN:ZDB-GENE-040702-3)
GO-CAM causal activity model. Organism: Danio rerio.

Annotated activities:
- syk acts causally upstream of or within positive regulation of cell migration involved in sprouting angiogenesis [mutant phenotype: PMID 20096681]
- syk acts causally upstream of or within lymphangiogenesis [genetic interaction: PMID 20096681]